ATP phosphoribosyltransferase (HIS1, YER055C, UniProt P00498); also called ATP-PRT, ATP-PRTase

Organism: Saccharomyces cerevisiae S288C
EC: 2.4.2.17
Location: Cytoplasm
General function: Involved in ATP phosphoribosyltransferase activity
Specific function: Catalyzes the condensation of ATP and 5-phosphoribose 1- diphosphate to form N'-(5'-phosphoribosyl)-ATP (PR-ATP). Has a crucial role in the pathway because the rate of histidine biosynthesis seems to be controlled primarily by regulation of the enzymatic activity

Reactions
Phosphoribosyl pyrophosphate + Adenosine triphosphate + hydron => Pyrophosphate + 1-(5-phosphoribosyl)-5'-AMP
Phosphoribosyl pyrophosphate + Adenosine triphosphate + hydron => Pyrophosphate + 1-(5-phosphoribosyl)-ATP
Adenosine triphosphate + Phosphoribosyl pyrophosphate => Pyrophosphate + 5-phosphoribosyl-ATP

Pathways
Histidine Biosynthesis (PW002418); Histidine metabolism (ec00340)

Metabolites
Adenosine triphosphate; Phosphoribosyl-ATP; Pyrophosphate; Phosphoribosyl pyrophosphate; hydron; 1-(5-phosphoribosyl)-5'-AMP; 1-(5-phosphoribosyl)-ATP

Gene Ontology
Component: cell part; intracellular part; cytoplasm
Function: catalytic activity; cation binding; transferase activity; metal ion binding; magnesium ion binding; transferase activity, transferring glycosyl groups; ATP phosphoribosyltransferase activity; binding; transferase activity, transferring pentosyl groups; ion binding
Process: metabolic process; cellular metabolic process; cellular amino acid and derivative metabolic process; cellular amino acid metabolic process; histidine family amino acid metabolic process; histidine metabolic process; histidine biosynthetic process

References
PMID 6300123, PMID 9169868